UDP-4-deoxy-4-formamido-beta-L-arabinose biosynthesis in Yersinia pestis bv. Antiqua (strain Angola)

Class: Nucleotide-sugar biosynthesis

Sub-pathway: UDP-4-deoxy-4-formamido-beta-L-arabinose from UDP-alpha-D-glucuronate
Step 1 of 3: Bifunctional polymyxin resistance protein ArnA, gene arnA (YpAngola_A2610), UniProt A9R093, EC 2.1.2.13, 1.1.1.305
  UDP-alpha-D-glucuronate + NAD(+) = UDP-beta-L-threo-pentopyranos-4-ulose + CO2 + NADH [RHEA:24702]
  UDP-4-amino-4-deoxy-beta-L-arabinose + (6R)-10-formyltetrahydrofolate = UDP-4-deoxy-4-formamido-beta-L-arabinose + (6S)-5,6,7,8-tetrahydrofolate + H(+) [RHEA:24706]
  Function: Bifunctional enzyme that catalyzes the oxidative decarboxylation of UDP-glucuronic acid (UDP-GlcUA) to UDP-4-keto-arabinose (UDP-Ara4O) and the addition of a formyl group to UDP-4-amino-4-deoxy-L-arabinose (UDP-L-Ara4N) to form UDP-L-4-formamido-arabinose (UDP-L-Ara4FN). The modified arabinose is attached to lipid A and is required for resistance to polymyxin and cationic antimicrobial peptides.
  Evidence for the pathway: by sequence model
Step 2 of 3: UDP-4-amino-4-deoxy-L-arabinose--oxoglutarate aminotransferase, gene arnB (YpAngola_A2612), UniProt A9R095, EC 2.6.1.87
  UDP-4-amino-4-deoxy-beta-L-arabinose + 2-oxoglutarate = UDP-beta-L-threo-pentopyranos-4-ulose + L-glutamate [RHEA:24710]
  Cofactors: pyridoxal 5'-phosphate
  Function: Catalyzes the conversion of UDP-4-keto-arabinose (UDP-Ara4O) to UDP-4-amino-4-deoxy-L-arabinose (UDP-L-Ara4N). The modified arabinose is attached to lipid A and is required for resistance to polymyxin and cationic antimicrobial peptides.
  Evidence for the pathway: by sequence model
Step 3 of 3: Bifunctional polymyxin resistance protein ArnA, gene arnA (YpAngola_A2610), UniProt A9R093, EC 2.1.2.13, 1.1.1.305
  UDP-alpha-D-glucuronate + NAD(+) = UDP-beta-L-threo-pentopyranos-4-ulose + CO2 + NADH [RHEA:24702]
  UDP-4-amino-4-deoxy-beta-L-arabinose + (6R)-10-formyltetrahydrofolate = UDP-4-deoxy-4-formamido-beta-L-arabinose + (6S)-5,6,7,8-tetrahydrofolate + H(+) [RHEA:24706]
  Evidence for the pathway: by sequence model
